L-threo-3-deoxy-hexylosonate aldolase
KEGG ortholog K18103
Symbol: GAAC, LGA1
EC: 4.1.2.54

Reactions catalysed:
* 2-Dehydro-3-deoxy-L-galactonate <=> Pyruvate + L-Glyceraldehyde (R10550)

Pathways:
* Pentose and glucuronate interconversions (map00040)
* Metabolic pathways (map01100)
* Microbial metabolism in diverse environments (map01120)

Modules:
* Galacturonate degradation, fungi, galacturonate => glycerol (M00630)

Functional classification:
* Enzymes > 4. Lyases > 4.1  Carbon-carbon lyases > 4.1.2  Aldehyde-lyases > 4.1.2.54  L-threo-3-deoxy-hexylosonate aldolase

Cross-references:
* COG: COG0329

References:
* Martens-Uzunova ES and Schaap PJ. An evolutionary conserved d-galacturonic acid metabolic pathway operates across filamentous fungi capable of pectin degradation. Fungal Genet Biol 45:1449-57 (2008) doi:10.1016/j.fgb.2008.08.002
* Hilditch S et al. The missing link in the fungal D-galacturonate pathway: identification of the L-threo-3-deoxy-hexulosonate aldolase. J Biol Chem 282:26195-201 (2007) doi:10.1074/jbc.M704401200
